MNXR194116: reaction in the MetaNetX namespace

Reaction: 2 Fe(II)-[cytochrome b5] + (7Z,10Z,13Z,16Z)-docosatetraenoyl-CoA + O2 = 2 Fe(III)-[cytochrome b5] + (4Z,7Z,10Z,13Z,16Z)-docosapentaenoyl-CoA + 2 H2O
Not balanced or not checked.
Compounds:
- Fe(II)-[cytochrome b5] (MNXM1090125; rheaG:10438)
- (7Z,10Z,13Z,16Z)-docosatetraenoyl-CoA (MNXM1104760; chebi:73856), C43H66N7O17P3S, charge -4, SMILES CCCCC/C=C\C/C=C\C/C=C\C/C=C\CCCCCC(=O)SCCNC(=O)CCNC(=O)[C@H](O)C(C)(C)COP(=O)([O-])OP(=O)([O-])OC[C@H]1O[C@@H](N2C=NC3=C2N=CN=C3N)[C@H](O)[C@@H]1OP(=O)([O-])[O-]
- O2 (MNXM735438; chebi:15379), O2, charge 0, SMILES O=O
- Fe(III)-[cytochrome b5] (MNXM1090126; rheaG:10439)
- (4Z,7Z,10Z,13Z,16Z)-docosapentaenoyl-CoA (MNXM1106061; chebi:76368), C43H64N7O17P3S, charge -4, SMILES CCCCC/C=C\C/C=C\C/C=C\C/C=C\C/C=C\CCC(=O)SCCNC(=O)CCNC(=O)[C@H](O)C(C)(C)COP(=O)([O-])OP(=O)([O-])OC[C@H]1O[C@@H](N2C=NC3=C2N=CN=C3N)[C@H](O)[C@@H]1OP(=O)([O-])[O-]
- H2O (WATER; mnx:WATER), H2O, charge 0, SMILES [H]O[H]

The same reaction in each source database:
- Rhea 63648: (7Z,10Z,13Z,16Z)-docosatetraenoyl-CoA + 2 Fe(II)-[cytochrome b5] + O2 + 2 H(+) = (4Z,7Z,10Z,13Z,16Z)-docosapentaenoyl-CoA + 2 Fe(III)-[cytochrome b5] + 2 H2O
